Organisms with evidence: Solanum lycopersicum, Solanum pennellii
Source: MetaCyc

Reactions in order:
1. 4-(3-methylbutanoyl)sucrose + isobutanoyl-CoA => 3-isobutanoyl-4-(3-methylbutanoyl)sucrose + coenzyme A (EC 2.3.1.-)
   enzyme: sucrose 4-isovalerate-3-O-isobutyryltransferase, gene not recorded (protein sucrose 4-isovalerate-3-O-acyltransferase)
   enzyme: sucrose-4-isovalerate-3-isobutanoyltransferase [Solanum lycopersicum], encoded by ASAT2
   enzyme: sucrose-4-isovalerate-3-isobutanoyltransferase [Solanum pennellii], encoded by ASAT2
2. 4-(3-methylbutanoyl)sucrose + isovaleryl-CoA => 3,4-di(3-methylbutanoyl)sucrose + coenzyme A (EC 2.3.1.-)
   enzyme: sucrose 4-isovalerate-3-O-isovaleryltransferase, gene not recorded (protein sucrose 4-isovalerate-3-O-acyltransferase)
   enzyme: sucrose-4-isovalerate-3-isovaleoyltransferase [Solanum lycopersicum], encoded by ASAT2
   enzyme: sucrose-4-isovalerate-3-isovaleoyltransferase [Solanum pennellii], encoded by ASAT2
3. 4-(3-methylbutanoyl)sucrose + decanoyl-CoA => 3-decanoyl-4-(3-methylbutanoyl)sucrose + coenzyme A (EC 2.3.1.-)
   enzyme: sucrose 4-isovalerate-3-O-decanoyltransferase, gene not recorded (protein sucrose 4-isovalerate-3-O-acyltransferase)
   enzyme: sucrose-4-isovalerate-3-decanoyltransferase [Solanum lycopersicum], encoded by ASAT2
   enzyme: sucrose-4-isovalerate-3-decanoyltransferase [Solanum pennellii], encoded by ASAT2
4. 4-(3-methylbutanoyl)sucrose + lauroyl-CoA => 3-dodecanoyl-4-(3-methylbutanoyl)sucrose + coenzyme A (EC 2.3.1.-)
   enzyme: sucrose 4-isovalerate-3-O-lauroyltransferase, gene not recorded (protein sucrose 4-isovalerate-3-O-acyltransferase); inhibited by lauroyl-CoA
   enzyme: sucrose 4-isovalerate-3-O-lauroyltransferase, gene not recorded (protein sucrose 4-isovalerate-3-O-acyltransferase)
   enzyme: sucrose-4-isovalerate-4-lauroyltransferase [Solanum lycopersicum], encoded by ASAT2
   enzyme: sucrose-4-isovalerate-4-lauroyltransferase [Solanum pennellii], encoded by ASAT2
5. 4-(3-methylbutanoyl)sucrose + 2-methylbutanoyl-CoA => 3-(2-methylbutanoyl)-4-(3-methylbutanoyl)sucrose + coenzyme A (EC 2.3.1.-)
   enzyme: sucrose 4-isovalerate-3-O-2-methyl-butyryltransferase, gene not recorded (protein sucrose 4-isovalerate-3-O-acyltransferase)
   enzyme: sucrose-4-isovalerate-3-(2-methylbutanoyl)transferase [Solanum lycopersicum], encoded by ASAT2
   enzyme: sucrose-4-isovalerate-3-(2-methylbutanoyl)transferase [Solanum pennellii], encoded by ASAT2

Genes (1): ASAT2

The pathway described above is: diacylsucrose biosynthesis (Solanum)

Identifier: PWY18C3-9
Pathway class: Acylsugar biosynthesis
Part of: superpathway of acylsucrose biosynthesis (cultivated tomato)
Linked pathways: 3-decanoyl-4-(3-methylbutanoyl)sucrose -> triacylsucrose biosynthesis (Solanum); 3-isobutanoyl-4-(3-methylbutanoyl)sucrose -> triacylsucrose biosynthesis (Solanum); 3-dodecanoyl-4-(3-methylbutanoyl)sucrose -> triacylsucrose biosynthesis (Solanum); 3-(2-methylbutanoyl)-4-(3-methylbutanoyl)sucrose -> triacylsucrose biosynthesis (Solanum); 4-(3-methylbutanoyl)sucrose -> monoacylsucrose biosynthesis (Solanum)
Expected taxonomic range: Solanaceae
Expected taxonomic range: Solanaceae
